Relations of Homo sapiens CHRNE in Comparative Toxicogenomics Database, through Pathway Commons
Gene-to-gene relations here were derived automatically, often by joining two papers through a shared chemical. They need not mean that one gene acts on the other.

CHRNE has its state changed by ACHE [PMID 16931985, 22240983, 22461452, 22542756]; ALB [PMID 16931985, 22461452, 26902639, 31362050]; BCHE [PMID 16931985, 22461452, 23178380]; BDNF [PMID 16931985, 22461452, 30200437]; CHD8 [PMID 16931985, 22461452, 34259569]; MTHFR [PMID 16931985, 22461452]; PON1 [PMID 16931985, 21329748, 21807078, 22414384, 22461452, 31981688]; SLURP1 [PMID 16931985, 22461452, 24365495].
CHRNE is affected by (+)-catechin [PMID 24763279]; Lactic Acid [PMID 30851411]; Selenium [PMID 19244175]; acetylcholine [PMID 16931985]; all-trans-retinoic acid [PMID 16604517, 33167477]; aristolochic acid A [PMID 33212167]; atrazine [PMID 22378314]; benzo[a]pyrene [PMID 27901495]; bisphenol A [PMID 31601247]; calcitriol [PMID 21592394]; cisplatin [PMID 27392435]; fulvestrant [PMID 31601247]; methotrexate [PMID 17400583]; ozone [PMID 35430440]; progesterone [PMID 18070364]; sarin [PMID 19522546]; testosterone [PMID 21592394]; valproic acid [PMID 29154799].
CHRNE is in a complex with CHRNA1; CHRNB1; CHRND.